11-cis-retinol + a fatty acyl-CoA = 11-cis-retinyl ester + CoA
Rhea reaction RHEA:77767

Participants:
- 11-cis-retinol: CHEBI:16302; formula C20H30O, charge 0; SMILES CC1=C(/C=C/C(C)=C/C=C\C(C)=C\CO)C(C)(C)CCC1
- a fatty acyl-CoA [fatty acyl-CoA(4−)]: CHEBI:77636; formula C22H31N7O17P3SR, charge -4; SMILES *C(=O)SCCNC(=O)CCNC(=O)[C@H](O)C(C)(C)COP(=O)([O-])OP(=O)([O-])OC[C@H]1O[C@@H](n2cnc3c(N)ncnc32)[C@H](O)[C@@H]1OP(=O)([O-])[O-]
- 11-cis-retinyl ester: CHEBI:195358; formula C21H29O2R, charge 0; SMILES *C(=O)OC/C=C(C)/C=C\C=C(C)\C=C\C1=C(C)CCCC1(C)C
- CoA [coenzyme A(4−)]: CHEBI:57287; formula C21H32N7O16P3S, charge -4; SMILES CC(C)(COP(=O)([O-])OP(=O)([O-])OC[C@H]1O[C@@H](n2cnc3c(N)ncnc32)[C@H](O)[C@@H]1OP(=O)([O-])[O-])[C@@H](O)C(=O)NCCC(=O)NCCS
Reaction SMILES (left to right): CC1=C(/C=C/C(C)=C/C=C\C(C)=C\CO)C(C)(C)CCC1.*C(=O)SCCNC(=O)CCNC(=O)[C@H](O)C(C)(C)COP(=O)([O-])OP(=O)([O-])OC[C@H]1O[C@@H](N2C=NC3=C2N=CN=C3N)[C@H](O)[C@@H]1OP(=O)([O-])[O-]>>*C(=O)OC/C=C(C)/C=C\C=C(C)\C=C\C1=C(C)CCCC1(C)C.CC(C)(COP(=O)([O-])OP(=O)([O-])OC[C@H]1O[C@@H](N2C=NC3=C2N=CN=C3N)[C@H](O)[C@@H]1OP(=O)([O-])[O-])[C@@H](O)C(=O)NCCC(=O)NCCS
Status: approved, chemically balanced.
General form of 2 reaction(s):
- 11-cis-retinol + tetradecanoyl-CoA = 11-cis-retinyl tetradecanoate + CoA (RHEA:55272)
- 11-cis-retinol + hexadecanoyl-CoA = 11-cis-retinyl hexadecanoate + CoA (RHEA:55324)

Enzymes curated in Swiss-Prot (2 proteins, 2 organisms):
- Homo sapiens (Human): AWAT2, Acyl-CoA wax alcohol acyltransferase 2 (Q6E213; physiological direction left-to-right; experimental; PMID:24799687)
- Mus musculus (Mouse): Awat2, Acyl-CoA wax alcohol acyltransferase 2 (Q6E1M8; physiological direction left-to-right; experimental; PMID:28096191)

Literature: PMID:24799687
